Transferred to 1.14.99.36
EC 1.13.11.21
Class: Oxidoreductases > Acting on single donors with incorporation of molecular oxygen (oxygenases) > With incorporation of two atoms of oxygen

[Comment]
* Transferred entry: beta-carotene 15,15'-dioxygenase. Now EC 1.14.99.36, beta-carotene 15,15'-monooxygenase

[History]
* EC 1.13.11.21 created 1972, deleted 2001
